Enzyme: CTDSP1
Organism: Homo sapiens
Modification: phosphorylation
Protein name: Carboxy-terminal domain RNA polymerase II polypeptide A small phosphatase 1

Substrates and sites (the sources may list a subunit or partner of the modifying enzyme):
POLR2A: Ser1616 [SIGNOR; PMID 17157258]; Ser1619 [SIGNOR; PMID 22137580]; Ser1623 [SIGNOR; PMID 22137580]; Ser1626 [SIGNOR; PMID 22137580]; Ser1644 [SIGNOR; PMID 22137580]; Ser1647 [SIGNOR; PMID 22137580]; Ser1651 [SIGNOR; PMID 22137580]; Ser1654 [SIGNOR; PMID 22137580]; Ser1665 [SIGNOR; PMID 22137580]; Ser1668 [SIGNOR; PMID 22137580]; Ser1672 [SIGNOR; PMID 22137580]; Ser1675 [SIGNOR; PMID 22137580]; Ser1693 [SIGNOR; PMID 22137580]; Ser1696 [SIGNOR; PMID 22137580]; Ser1714 [SIGNOR; PMID 22137580]; Ser1717 [SIGNOR; PMID 22137580]; Ser1721 [SIGNOR; PMID 22137580]; Ser1724 [SIGNOR; PMID 22137580]; Ser1735 [SIGNOR; PMID 22137580]; Ser1738 [SIGNOR; PMID 22137580]; Ser1763 [SIGNOR; PMID 22137580]; Ser1766 [SIGNOR; PMID 22137580]; Ser1784 [SIGNOR; PMID 22137580]; Ser1787 [SIGNOR; PMID 22137580]
SMAD1: Ser187 [NCI-PID, SIGNOR; PMID 17085434]; Ser195 [NCI-PID, SIGNOR; PMID 17085434]; Ser206 [NCI-PID, SIGNOR; PMID 17085434]; Ser214 [NCI-PID, SIGNOR; PMID 17085434]
SMAD2: Thr220 [NCI-PID, SIGNOR; PMID 17035229]; Ser245 [NCI-PID, SIGNOR; PMID 17035229]; Ser250 [NCI-PID, SIGNOR; PMID 17035229]; Ser255 [NCI-PID, SIGNOR; PMID 17035229]
SMAD3: Ser204 [NCI-PID, SIGNOR; PMID 17035229]; Ser208 [NCI-PID, SIGNOR; PMID 17035229]; Ser213 [NCI-PID, SIGNOR; PMID 17035229]
TWIST1: Ser68 [SIGNOR; PMID 26975371]